Organism: Fragaria vesca
Source: GreenCells
Tissue: leaf

Published markers (5):
- LOC101306061 (non-specific lipid-transfer protein 1-like):  -
- LOC101297683 (protein ECERIFERUM 1-like):  -
- LOC101301595 (non-specific lipid-transfer protein 1-like):  -
- LOC101311999 (protein ECERIFERUM 1-like):  -
- LOC101308477 (protein ECERIFERUM 1-like):  -

Cell type: Epidermis cell, leaf
